Relations between molecules in a Homo sapiens pathway from NCI Pathway Interaction Database.
Pathway Commons derived these pairs by rule from the database's reactions. Any PMIDs belong to those reactions, and may not test the pair.

- Each of FBXW7, RACK1, STXBP4 changes the state of TP63 [PMID 15467455, 19451233, 20571051].
- Each of MDM2, SFN changes the state of TP63 [PMID 15467455, 20571051].
- Each of MDM2, SFN controls transport of TP63 [PMID 15467455, 20571051].
- TP63 controls expression of ADA [PMID 16410722]; ADRM1 [PMID 20959455]; ATM [PMID 20663147]; AXL, BDKRB2, COL5A1, FOSL2, IL1A, NRG1, POU2F2, RAB38, RRAD, SEC14L2, TCF7L1 [PMID 21151771]; BRCA2, MRE11 [PMID 19816568]; CCNB2, TOP2A [PMID 16473849]; CDKN2A [PMID 19494829]; CEBPD [PMID 17903252]; DLX5, DLX6 [PMID 18326838]; FASN [PMID 16582625]; GPX2 [PMID 16446369]; HBP1 [PMID 20523354]; HELLS [PMID 21295273]; HES1 [PMID 16618808]; IGFBP3 [PMID 15781645, 18087216]; ITGA3 [PMID 15361520]; KRT14 [PMID 17159913]; KRT5 [PMID 19461998]; NOTCH1 [PMID 20442293]; PERP [PMID 10733530, 11932750, 14614825, 15797384, 19040420, 21285247]; RUNX1 [PMID 18275068]; TBXT [PMID 20519941]; VDR [PMID 16462763, 19622632]; YAP1 [PMID 20729916].
- Found in complexes with one another: GSK3B, PPP2R5A, TP63 [PMID 11818547].
- Found in complexes with one another: CDKN2A, TP63.

Genes (45): ADA, ADRM1, ATM, AXL, BDKRB2, BRCA2, CCNB2, CDKN2A, CEBPD, COL5A1, DLX5, DLX6, FASN, FBXW7, FOSL2, GPX2, GSK3B, HBP1, HELLS, HES1, IGFBP3, IL1A, ITGA3, KRT14, KRT5, MDM2, MRE11, NOTCH1, NRG1, PERP, POU2F2, PPP2R5A, RAB38, RACK1, RRAD, RUNX1, SEC14L2, SFN, STXBP4, TBXT, TCF7L1, TOP2A, TP63, VDR, YAP1

Pathway: Validated transcriptional targets of deltaNp63 isoforms